Organism: Homo sapiens
Source: TRRUST v2
Content: regulatory links found by sentence-based text mining and checked by hand

Activated targets (3):
- AVP (arginine vasopressin): PMID 12220737
- GLRA1 (glycine receptor alpha 1): PMID 12944912
- TPH2 (tryptophan hydroxylase 2): PMID 17613521

Repressed targets (16):
- GJD2 (gap junction protein delta 2): PMID 14565956
- LIN28A (lin-28 RNA binding posttranscriptional regulator A): PMID 22532168
- NRP1 (neuropilin 1): PMID 16330548
- PENK (proenkephalin): PMID 21832040
- BDNF (brain derived neurotrophic factor): PMID 18075316, 18518926
- GRIN1 (glutamate ionotropic receptor NMDA type subunit 1): PMID 10640675, 12887696, 15950782
- STAT1 (signal transducer and activator of transcription 1): PMID 23598529
- KCNQ2 (potassium voltage-gated channel subfamily Q member 2): PMID 20926649
- TUBB3 (tubulin beta 3 class III): PMID 22684772, 22159867
- KCNQ3 (potassium voltage-gated channel subfamily Q member 3): PMID 20926649
- KCNN4 (potassium calcium-activated channel subfamily N member 4): PMID 16209944
- CD59 (CD59 molecule (CD59 blood group)): PMID 20421646
- TAC1 (tachykinin precursor 1): PMID 12220737, 19246391
- DGCR5 (DiGeorge syndrome critical region gene 5): PMID 19050060
- CARTPT (CART prepropeptide): PMID 18485095
- OPRM1 (opioid receptor mu 1): PMID 15322094, 19913583

Targets reported both ways (1):
- TH (tyrosine hydroxylase): PMID 16764822

Targets, direction not stated (12):
- CACNA1H (calcium voltage-gated channel subunit alpha1 H): PMID 22431737
- GABRB3 (gamma-aminobutyric acid type A receptor subunit beta3): PMID 22765836
- SCG3 (secretogranin III): PMID 19118055
- CHGA (chromogranin A): PMID 19118055
- CHGB (chromogranin B): PMID 19118055
- VGF (VGF nerve growth factor inducible): PMID 19118055
- TAC3 (tachykinin precursor 3): PMID 19539370
- PCSK1 (proprotein convertase subtilisin/kexin type 1): PMID 19118055
- VIP (vasoactive intestinal peptide): PMID 15009665
- AR (androgen receptor): PMID 24163104
- DYRK1A (dual specificity tyrosine phosphorylation regulated kinase 1A): PMID 21252229
- SYN1 (synapsin I): PMID 21693630

Transcription factor: REST (RE1 silencing transcription factor)
